# DPYSL2
Organism: Homo sapiens

Complexes listed under this subunit:
DPYSL2 x4 [PDB; PDB:5mle, PDB:5lxx, PDB:2vm8, PDB:8dnm, PDB:6jvb, PDB:5x1c, PDB:2gse, PDB:5mkv]